Cadmium Chloride (part 1 of 32)
Homo sapiens, Comparative Toxicogenomics Database, MeSH D019256

Cadmium Chloride results in decreased expression of mRNA:
- AACS, AADAT, AAR2, ABCA12, ABCC1, ABCC2, ABCC5, ABCD4, ABHD14B, ABHD15, ABHD8, ABI1, ABLIM1, ABR, ACAD10, ACAD8, ACADM, ACADS, ACAP3, ACBD4, ACIN1, ACKR1, ACO1, ACOX2, ACSL1, ACTL10, ACTR5, ACVR2A, ACYP1, ADA, ADAT1, ADD3, ADGRA3, ADGRG2, ADGRG6, ADGRL2, ADM, ADPRS, ADRB2, ADSL, ADSS1, ADSS2, AEBP2, AGA, AGAP3, AGBL5, AGGF1, AGK, AGPAT3, AHCTF1, AHSA2P, AIDA, AK1, AK4, AK4P1, AKAP1, AKAP10, AKAP13, AKR1A1, ALDH3A1, ALDH4A1, ALDH7A1, ALDOC, ALG10, ALG9, ALKBH5, ALKBH6, ALKBH8, ALOX15B, AMACR, AMMECR1, AMPD3, AMZ2, AMZ2P1, ANAPC4, ANGPT1, ANKEF1, ANKRD10, ANKRD13D, ANKRD27, ANKRD42, ANKS1B, ANKZF1, ANLN, AP1G2, AP1M2, AP1S3, AP4E1, AP5B1, APAF1, APEX1, APH1A, API5, APLF, APMAP, APPL1, AQP3, AQR, ARAP3, ARF6, ARFGEF3, ARFRP1, ARGLU1, ARHGAP1, ARHGAP17, ARHGAP23, ARHGAP24, ARHGAP29, ARHGAP32, ARHGEF3, ARHGEF39, ARHGEF40, ARHGEF5, ARID5A, ARID5B, ARIH2, ARL14EP, ARL15, ARL4C, ARL5A, ARL6IP1, ARL6IP6, ARL8A, ARMC6, ARMC8, ARPP19, ARRDC1-AS1, ARRDC3, ARRDC4, ARSD, ARV1, ASAP3, ASB13, ASB8, ASCC1, ASF1A, ASH1L-AS1, ASPHD2, ASPM, ASPSCR1, ASS1, ATF1, ATF7, ATG10, ATG14, ATG3, ATIC, ATMIN, ATP23, ATP6AP1L (PMID 38568856)
- ATP6V0E2, ATP7A, ATRAID, ATXN7L1, ATXN7L3, AURKA, AVEN, AVPI1, AXIN1, B4GALT1, B4GALT4, BAIAP2L1, BAK1, BAP1, BBS10, BCAR3, BCL6, BCLAF1, BCOR, BDH1, BDNF, BFAR, BICD2, BIRC3, BLCAP, BLOC1S3, BLOC1S5, BMP2, BMPR1A, BMS1, BNC1, BOD1, BOLA3, BORCS6, BRD3, BRF2, BRWD1, BRWD3, BTF3L4, BTN3A1, BTN3A3, BTRC, BUB1B, BZW2, C11orf24, C11orf86, MTRFR, C12orf76, C14orf119, PRMT2IP, C17orf75, C19orf12, C19orf44, C1GALT1, C1orf226, C1orf53, C1orf74, C1R, C1S, C4orf33, C5AR2, C5orf15, C5orf24, C5orf34, C8orf58, CA12, CA13, CA5BP1, CA9, CAAP1, CACNA2D3, CACUL1, CADM3, CALHM2, CAMKK1, CAMKMT, CAMLG, CAPRIN1, CAPS, CARD19, CARF, CARNMT1, CAV1, CAVIN2, CAVIN2-AS1, CBFB, CBLC, CBR4, ZNG1A, CBX5, CCAR2, CCDC126, CCDC163, CCDC186, CCDC25, CCDC47, CCDC51, CCDC61, CCDC69, CCNA1, CCNB1IP1, CCNB2, CCNC, CCND2, CCNL2, CCNO, CD14, CD58, CD70, CD99L2, CDAN1, CDC20, CDC25B, CDC25C, CDC37L1, CDC42EP3, CDC42EP4, CDC42SE2, CDK1, CDK9, CDKN1B, CDKN2D, CDPF1, CEBPB, CEBPZ, CELSR2, CELSR3, CENPBD1P, CENPF, CENPQ, CENPU, CEP131, CEP164, CEP78, CEP95, CETN3, CFAP298, CFB, CGGBP1, CGRRF1, CHCHD4, CHD8, CHEK1, CHID1, CHML, CHP1, CHPT1, CHRNA9, CHST10, CHST2 (PMID 38568856)
- CICP14, CIPC, CITED2, CKAP2, CKAP5, CKB, CKMT1A, CLASP1, CLCA2, CLCN2, CLDN1, CLEC16A, CLK2, CLMN, CLMP, CLNS1A, CLPTM1L, CLPX, CMC2, CMTM4, CMTR2, CNKSR1, CNOT2, CNOT6, CNOT8, CNTNAP1, COA5, COA7, COASY, COG7, COG8, COIL, COMMD10, COP1, COPB1, COPS3, COPS5, COQ3, COQ8A, COQ8B, COQ9, CPM, CPNE1, CPOX, CPSF2, CPSF3, CPSF4, CPSF7, CRB3, CREBZF, CROT, CRTC1, CRY2, CSDE1, CSE1L, CSF1, CSNK1E, CSPP1, CSTF3, CTBP1-DT, CTC1, CTDSP2, CTH, CTNND1, CTPS2, CTSD, CTXN1, CUEDC1, CUL1, CUL3, CUL4A, CUL7, CUTALP, CUTC, CXCL2, CXorf38, CYB5A, CYC1, CYFIP2, CYP4B1, CYREN, CYSRT1, DAGLB, DANCR, DAPK2, DARS1, DBR1, DCAF1, DCAF10, DCAF12, DCAF15, DCAF6, DCAF8, DCBLD1, DCK, DCN, DCTN1, DCTN2, DCUN1D4, DDAH1, DDHD2, DDI2, DDIT4, DDR1, DDX23, DDX28, DDX31, DDX5, DDX51, DEAF1, DENND11, DENND2B, DEPDC1B, DEPDC5, DEPP1, DERA, DFFB, DGKE, DGLUCY, DHPS, DHRS11, DHRS13, DHRS4L2, DHX57, DIP2A, DIS3L, DKC1, DKK1, DLAT, DLG5, DLGAP5, DMXL1, DNA2, DNAAF2, DNAJA3, DNAJC11, DNAJC30, DNAL4, DNM1, DNM1L, DNTTIP1, DOLK, DPH2, DPH6, DPYD, DPYSL2, DRAM1, DRAM2, DSG3, DSP (PMID 38568856)
- DST, DTNBP1, DTWD1, DTX4, DUSP1, DUSP12, DUSP14, DUSP18, DUSP28, DUSP7, DUT, DUXAP8, DUXAP9, DVL2, DXO, DYRK1A, DYRK2, E2F2, E2F4, E2F6, E4F1, EBF1, ECH1, ECHDC1, ECI2, ECM2, ECPAS, ECSIT, ECT2, EDC3, EEF1A1P4, EEFSEC, EFEMP1, EFNA3, EHD2, EI24, EID2, EIF2AK1, EIF2AK4, EIF2B3, EIF2S3, EIF3B, EIF4A2, EIF4EBP3, ELAVL1, ELF2, ELF4, ELK4, ELMO3, ELOA, ELOVL6, ELOVL7, ELP3, EMSLR, ENDOD1, ENGASE, ENTPD2, ENTPD6, ENTR1, EOGT, EOLA1, EP300, EPAS1, EPB41L4A-AS1, EPB41L5, EPCAM, EPHB3, EPOR, EPPK1, ERAP2, ERCC6L2, EREG, ERGIC2, ERLIN2, ERMAP, ERMP1, ESD, ESRP1, ESRRA, ETNK2, ETS2, ETV3, ETV4, EVA1C, EVI2B, EXD2, EXOC3, EXOC8, EZH1, F2R, F2RL1, FAM110A, FAM111A-DT, SIRAL2, SIRAL1, HYCC1, FAM171A1, FAM193A, ZBED8L, FAM20C, FAM216A, FAM234A, FAM53B, RUMY1, RUMY2, SACK1B, FAM86B3P, FAN1, FANCC, FANCF, FANCI, FAR1, FARSB, FASTKD5, FAT2, FBH1, FBN1, FBXL14, FBXL15, FBXL17, FBXL3, FBXL4, FBXL6, FBXL8, FBXO21, FBXO30, FBXO34, FBXO42, FBXO5, FBXO6, FBXO9, FDXR, FEM1B, FEN1, FHIP1B, FHIT, FIBIN, FIBP, FIG4, FIGNL1, FKBP1B, FKBPL, FLAD1, FLCN, FLI1, FLOT1, FLRT3, FLVCR2, FLYWCH2, FNBP1L (PMID 38568856)
- FOSL2, FOXA1, FOXC2, FOXJ3, FOXL1, FOXO1, FPGS, FRAT2, FRG1CP, FRK, FRMD8, FRS2, FSAF1, FUBP1, FYB1, FYTTD1, FZD3, FZD6, FZR1, G3BP2, G6PC3, GABPB1-AS1, GALE, GALNT1, GALNT15, GALNT7, GALT, GANAB, GAPVD1, GAREM1, GAS1, GAS2L3, GATA3, GATAD1, GBP1, GCDH, GCLC, GCSH, GDPGP1, GEMIN6, GEMIN8, GET1, GFM1, GFOD1, GFPT2, GGA2, GGA3, GGCT, GGNBP2, GGT5, GID4, GID8, GIGYF1, GIHCG, GIT1, GK, GLCCI1, GLE1, GLIDR, GLIS1, GLOD4, GLRB, GLUD1, GLYR1, GM2A, GMDS-DT, GMEB1, GNA12, GNE, GNL3L, GNPTAB, GOLGA7, GOLGA8A, GOLM1, GORAB, GPR141, GPR155, GPR157, GPR3, GPR39, GPSM2, GRHL3, GRSF1, GRWD1, GSAP, GTF2E1, GTF2H3, GTF2IP4, GTF2IRD1, GTF3C4, GTPBP10, GUF1, GZF1, H1-0, H2BC19P, H2BC5, H3C10, H3P36, H4C3, H6PD, HADH, HARBI1, HARS2, HAUS6, HAUS8, HCP5, HDAC1, HDAC8, HDHD3, HECA, HEIH, HELB, HELZ, HERC2, HERC4, HERPUD2, HINFP, HIPK1, HIVEP1, HIVEP2, HJURP, HLA-H, HMGB1P10, HMGB3, HMGN1P36, HMGN4, HMGXB3, HMMR, HNRNPA1, HNRNPA2B1, HNRNPDL, HNRNPF, HNRNPH3, HNRNPK, HOOK1, HOXA4, HOXA5, HOXA9, HOXC13, HP1BP3, HPGD, HPS4, HR, HSDL1, HSDL2, HSPA2, HSPE1P3, HTATSF1, HYCC2, HYKK (PMID 38568856)
- IARS2, ID3, IDUA, IFI16, IFIH1, IFIT5, IFNGR1, IFRD2, IFT22, IFT81, IFTAP, IGF1R, IKBKB, IKZF2, IL11RA, IL22RA1, IL27RA, IL31RA, IL4R, IL6R, IMMT, IMPA2, BPNT2, IMPDH2, ING4, ING5, INIP, INPP5D, INPP5K, INPPL1, INSIG2, INSR, INTS10, INTS13, INTS14, INTS3, INTU, IP6K2, IPMK, IPO7, IPO8, IPO9, KLHL27, IQCB1, IQGAP2, IRF2, IRF2BP2, IRF6, IRGQ, IRX3, ISCA1, ISG20L2, ITFG1, ITGA10, ITGB4, ITPR1, JADE1, JAK2, JARID2, JKAMP, JPH1, JPH2, JPT2, JRK, JUNB, JUP, KANK1, KANSL2, KANTR, KAT7, KAZALD1, KCNN4, KCNQ5, KCTD1, KCTD18, KCTD2, KCTD20, KCTD6, KCTD7, KDF1, KDM2B, KDM3B, KDM4A-AS1, KDM5B, KEAP1, KHK, KHNYN, KIAA0319L, GARRE1, CRACDL, KIAA1328, KIAA1549, KIAA1671, KIF13A, KIF13B, KIF14, KIF16B, KIF2A, KIF2C, KIF9, KITLG, KIZ, KLC2, KLC4, KLF4, KLF5, KLF9, KLHDC10, KLHDC2, KLHDC3, KLHDC8B, KLHL2, KLHL20, KLHL22, KLHL25, KLHL26, KLHL42, KLHL5, KLHL9, KMT2A, KMT2B, KMT2E, KMT5B, KNSTRN, KPNA3, KRT15, KRTCAP2, KRTCAP3, KTN1-AS1, LACTB, LAD1, LAGE3, LANCL1, LBR, LCOR, LDHA, LDLR, LDLRAD3, LENG9, LEPR, LETM1, LETMD1, LIMK2, LINC00511, LINC00623, LINC00641, LINC00680, LINC01003, LINC01089, LINC01138 (PMID 38568856)
- LINC01503, LINC01588, LINC01963, LINC02323, LINC02562, LINC02595, LINP1, LIPA, LIPT1, LIPT2, LIX1L, LOX, LOXL1-AS1, LOXL3, LPAR5, LPCAT3, LRAT, LRFN3, LRIG1, LRP6, LRPPRC, LRR1, LRRC1, LRRC20, LRRC58, LRRC8C, LRRC8D, LRRCC1, LSM11, LSM12, LSS, LTA4H, LTBP1, LTO1, LUC7L2, LURAP1, LURAP1L, LYN, LYPLAL1, LYSMD4, LZTS2, MAD2L1, MAL2, MALL, MAN2A2, MANEAL, MAOA, MAP3K12, MAP3K5, MAP4K2, MAP4K3, MAP4K5, MAPK1IP1L, MAPK7, MAPK8IP3, MAPKAPK5, MARCHF7, MARCHF8, MARF1, MARK2, MAT2A, MAT2B, MBD4, MBTPS1, MBTPS2, MCAM, MCCC2, MCIDAS, MCM3AP-AS1, MCM8, MCTP2, MCU, MDM2, MDN1, MECP2, MECR, MED12, MED25, MED26, MED31, MED4, MELK, MEST, METAP1, METTL3, MFN2, MGME1, MGST2, MHENCR, MIB2, MICAL3, MICALL2, MID1, MIDN, MIEF2, MIGA2, MIIP, MILR1, MIOS, MIR17HG, MIR205HG, MIR210HG, MIR222HG, MIR4453HG, MIR4458HG, MKI67, MKRN2, MLKL, MLLT10, MLST8, MMAA, MMD, MMP15, MMUT, MOB3A, MOB4, MOCOS, MOCS3, MPC2, MPI, MPLKIP, MPZL1, MPZL2, MRPL10, MRPL16, MRPL20-AS1, MRPL3, MRPL34, MRPL40, MRPL44, MRPL45, MRPL45P2, MRPL46, MRPL50, MRPS12, MRPS17, MRPS27, MRPS35, MRPS5, MRRF, MSANTD4, MSH3, MSL2, MSX2, MTA2, MTARC2, MTERF4, MTF1, MTFMT, MTHFD1 (PMID 38568856)
- MTHFD1L, MTIF2, MTM1, MTMR10, MTPAP, MTRR, MTUS1, MTX2, MTX3, MVK, MXD4, MYCBP, MYH10, MYL5, MYO1B, MYO9A, N4BP2, NAA80, NAB2, NABP1, NABP2, NACC2, NAF1, NANP, NAPEPLD, NASP, NBR1, NBR2, NCAPD2, NCK1, NCK2, NCOA2, NCOA4, NCOA6, NCOA7, NCR3LG1, NDC80, NDE1, NDRG3, NDUFA11, NDUFA9, NDUFAF1, NDUFAF7, NDUFS1, NDUFS2, NECAB3, NEDD1, NEIL1, NEK2, NEK3, NELFB, NEMP1, NETO2, NEURL4, NFE2L3, NFIL3, NFKBIA, NFKBID, NFKBIZ, NFYB, NFYC, NGDN, NIF3L1, NIP7, NIPSNAP2, NKRF, NLN, NLRX1, NMD3, NNMT, NNT, NOA1, NOCT, NOL10, NOL6, NOL8, NOMO1, NOP16, NPAS2, NPEPPS, NPIPA1, NPM3, NR1D2, NR2C2, NR2F2, NR3C1, NRG4, NSD1, NSD3, NSL1, NSMCE3, NSUN2, NSUN4, NSUN6, NT5C3A, NT5DC1, NTMT1, NUBP2, NUDCD3, NUDT15, NUDT16, NUDT17, NUDT4, NUMB, NUP107, NUP133, NUP153, NUP155, NUP188, NUP35, NUP42, NUP62, OCLN, ODR4, OMA1, OPA1, OPN3, ORC2, ORC3, OSBPL5, OSBPL6, OTUD1, OTUD4, OTUD6B, P3H2, P4HTM, PACRGL, PACSIN3, PAFAH1B2, PAK6, PAM16, PAN2, PANK4, PAPLN, PAPPA, PARD3B, PARP2, PARS2, PAX9, PAXBP1, PAXBP1-AS1, PCBP1-AS1, PCBP4, PCED1B, PCGF2, PCK2, PCMT1, PCNA, PCNP, PCNX1 (PMID 38568856)
- PCOLCE2, PCSK6, PCTP, PDCD2, PDE4B, PDE5A, PDF, PDGFRL, PDHA1, PDK2, PDK4, PDP2, PDSS2, PDZK1IP1, PEG10, PELP1, PER1, PERP, PEX1, PEX12, PEX5, PFKFB4, PGAM1, PGAP3, PGAP4, PGBD1, PGM1, PGPEP1, PHAX, PHC1, PHC2, PHF21A, PHF23, PHF3, PHF6, PHKA2, PHLDA3, PHTF2, PIAS1, PID1, PIDD1, PIF1, PIGB, PIGC, PIGK, PIGL, PIGM, PIGO, PIGW, PIGZ, PIM1, PIP4K2B, PJA1, PKIA, PKN2, PKP2, PKP3, PLA2G4A, PLA2G6, PLAA, PLAAT4, PLAC8, PLCD3, PLCG1, PLEKHA1, PLEKHA4, PLEKHA6, PLEKHA8, PLEKHF1, PLEKHF2, PLEKHH3, PLK1, PLPP5, PLXDC2, PML, PMS2CL, PNN, PNO1, PNRC1, POC1A, POC5, PODXL2, POFUT4, POGLUT1, POGZ, POLD4, POLE3, POLG2, POLR1E, POLR2B, POLR3D, POLR3F, PPA1, PPARGC1B, PPAT, PPCS, PPM1A, PPM1D, PPOX, PPP1CC, PPP1R14C, PPP1R21, PPP1R26, PPP1R8, PPP1R9B, PPP2R5C, PPP2R5D, PPP4R1, PPP4R1L, PPP5C, PPT1, PPTC7, PRCC, PRELID3A, PRKAG2, PRKCI, PRKCQ-AS1, PRKD1, PRKDC, PRKX, PRMT7, PRORP, PROSER3, PRPF38B, PRPF39, PRPF4, PRP4K, PRPSAP1, PRPSAP2, PRR15L, PRR34-AS1, PRR7, PRSS21, PRSS8, PRTG, PRUNE1, PSCA, PSD4, PSEN2, PSMA6, PSMD5, PTCD3, PTER, PTGER2, PTGES2, PTGFR, PTK2B, PTPN13, PTPN14, PTPN2 (PMID 38568856)
- PTPRG, PTPRJ, PTPRK, PTPRM, PTX3, PUM1, PUS10, PUS7L, PVR, PXK, PXYLP1, PYCR2, PYGO2, PYM1, QKI, QRFPR, QTGAL, QTRT2, RAB11B-AS1, RAB11FIP4, RAB11FIP5, RAB24, RAB25, RAB27A, RAB34, RAB36, RAB38, RAB3D, RAB6A, RAB9A, RACGAP1, RAD17, RAD21, RAD23B, RAD51, RAD51-AS1, RAD51C, RAD51D, RAD54L2, RADX, RAET1E, RALGDS, RANBP3, RANBP9, RAPGEF6, RAPGEFL1, RASA1, RASEF, RASSF5, RASSF7, RBFA, RBM12, RBM12B, RBM18, RBM25, RBM26, RBM34, RBM38, RBM4B, RBM6, RBMX, RBMXL1, RBPJ, RC3H2, RCBTB1, RCC2, RCCD1, RCOR3, RDH10, RDH14, RECQL5, REEP4, REL, RELL1, REPIN1, RERG, RETREG1, RETREG3, REV1, REV3L, RFC2, RFC3, RFK, RFWD3, RFX5, RFX7, RGS19, RHOBTB1, RHOG, RHOT1, RHOV, RIDA, RILP, RILPL2, RIN2, RING1, RINT1, RIPK4, RIPOR2, RITA1, RLF, RMP24, RNASEH1, RNF130, RNF135, RNF138, RNF139, RNF144B, RNF145, RNF167, RNF170, RNF187, RNF214, RNF227, RNF26, RNF34, RNF39, RNFT1, RNFT2, RNH1, RO60, ROR1, ROS1, RPAP2, RPGRIP1L, RPIA, RPL23AP7, RPL23AP82, RPL30P4, RPL32P3, RPL3P2, RPP14, RPRD1A, RPRD2, RPS26P47, RPS26P6, RPS6KA1, RPS6KA2, RPS6KC1, RPUSD3, RPUSD4, RRAGB, RTKN, RTL10, RTL6, RUFY3, RUSC1-AS1, RUVBL1, S100A14, S100A8 (PMID 38568856)
- S100A9, S1PR1, S1PR2, SAA1, SAA2, SAAL1, SAC3D1, SACM1L, SAFB, SAMD10, SAMM50, SAP30L, SAR1B, SART3, SASH1, SAYSD1, SBNO1, SCAF11, SCAF4, SCAI, SCD, SCMH1, SCNN1A, SCNN1B, SCNN1G, SCO1, SCOC, SCRN1, SDC1, SDCBP2-AS1, SDHA, SDHD, SEC22C, SEC23IP, SEC24B, SEH1L, SELENON, SELENOO, SEMA3C, SEPHS1, SEPTIN7P2, SERTAD3, SESTD1, SETD4, SETDB1, SF3A1, SFMBT1, SFT2D2, SFTPB, SFXN1, SFXN3, SFXN4, SGK1, SH2D4A, SH3BGRL2, SH3BP2, SH3BP5, SH3RF2, SH3TC2-DT, SHLD2, SHLD2P3, SHMT1, SHPRH, SHQ1, SIAH1, SIK2, SIMC1, SIN3A, SINHCAF, SIPA1, SIRPA, SIRT3, SIX5, SLC11A2, SLC16A1-AS1, SLC16A4, SLC16A5, SLC17A5, SLC1A5, SLC23A2, SLC25A17, SLC25A19, SLC25A23, SLC25A27, SLC25A32, SLC25A4, SLC26A2, SLC27A1, SLC27A5, SLC2A9, SLC30A4, SLC30A6, SLC35A2, SLC35A5, SLC35F5, SLC36A1, SLC37A3, SLC38A2, SLC39A10, SLC39A8, SLC41A2, SLC44A5, SLC46A1, SLC47A1, SLC4A1AP, SLC4A3, SLC4A7, SLC60A2, SLC6A11, SLC6A15, SLC6A8, SLC7A1, SLITRK4, SLK, SMAD3, SMAD5, SMAD7, SMARCA1, SMARCA5, SMARCD2, SMARCE1, SMC4, SMC6, SMDT1, SMG1P2, SMIM20, SMIM29, SMPD1, SMPD4, SMPDL3B, SMYD2, SMYD4, SNAI2, SNAP29, SNAP47, SNAPIN, SNCAIP, SNHG30, SNN, SNORA73B, SNORD104, SNRNP35, SNRPGP2, SNTB2, SNUPN, SNX1, SNX17, SNX18, SNX2, SNX7 (PMID 38568856)
- SOCS1, SOCS2, SOD2, SORBS2, SORD, SOWAHC, SOX12, SOX15, SPAST, SPATA20, SPATA7, SPATC1L, SPESP1, SPIDR, SPINT1, SPINT1-AS1, SPINT2, SPOP, SPRED2, SPTSSA, SQLE, SRCAP, SRD5A3, SREBF1, SRGAP2, SRGAP2B, SRR, SRRT, SRSF1, SRSF10, SRSF2, SRSF4, SRSF9, SS18, SSH1, SSRP1, SSX2IP, ST14, ST3GAL6, ST7L, STARD10, STARD13, STAT2, STAT4, STAT5B, STBD1, STEAP2, STEAP3, STK11, STK16, STK17A, STK24, STK25, STK36, STN1, STOM, STON2, STRA6, STRADB, STRBP, STS, STT3A, STX6, STX7, STXBP2, SUCLA2, SUCLG2, SUDS3, SUFU, SUGP1, SULF1, SUMO3, SUN1, SUPT16H, SWSAP1, SYBU, SYDE2, SYNCRIP, SYNE2, SYNE3, SYPL1, SYS1, SYT12, SYT8, SYTL1, SYTL4, TAB1, TACSTD2, TADA2B, TADA3, TAF1A, TAF1B, TAF4, TANGO6, TAPT1, TARBP1, TARDBP, TARS3, TASOR, TATDN2, TATDN3, TBC1D10A, TBC1D12, TBC1D13, TBC1D4, TBC1D8, TBCC, TBK1, TBL1X, TBL1XR1, TBPL1, TCAF1, TCAIM, TCEAL1, TCEAL4, TCERG1, TCF20, TCF7L2, TCN2, DYNLT2, TCTN2, TDRKH, TEAD1, TENM3-AS1, TENT2, TENT5A, TESMIN, TEX10, TEX9, TFAM, TFAP2C, TFEB, TFPI, TGDS, TGFBR3, TGM1, THAP10, THAP11, THAP2, THAP8, THBD, THEM4, THEM6, THEMIS2, THNSL1, THSD1, THUMPD1, THUMPD2, THUMPD3, TICAM1 (PMID 38568856)
- TIFA, TIGD6, TIMM21, TIMM22, TIMM23B, TIMM44, TIMP3, TIPIN, TLK2, TLR1, TM9SF4, TMED1, TMED4, TMEM120B, TMEM123, TMEM131L, TMEM138, TMEM140, TMEM143, TMEM144, TMEM150A, LDAF1, TMEM165, TMEM168, TMEM184C, TMEM186, TMEM187, PEDS1, TMEM205, TMEM216, TMEM231, TMEM245, TMEM256, TMEM43, TMEM60, TMEM64, TMEM80, TMEM8B, TMEM9B, TMPO-AS1, TMTC3, TMTC4, TMX1, TMX4, TNFAIP6, TNFAIP8, TIPE1, TNFRSF10B, TNFSF14, TNIP3, TNS1, TNS2, TNS4, TOB1, TOM1L1, TOMM20, TOMM70, TOPORS, TP53BP1, TP53RK, TP63, TPBG, TPRG1L, TPRN, TPT1-AS1, TPTEP1, TPTEP2, TRADD, IFT54, TRAF3IP2, TRAF7, TRAM1L1, TRIM11, TRIM25, TRIM27, TRIM29, TRIM32, TRIM38, TRIM6, TRIM66, TRIM69, TRIP6, TRIQK, TRMT10A, TRMT10C, TRMT61B, TRMU, TRPM7, TRRAP, TSC22D1, TSC22D3, TSKU, TSN, TSNARE1, TSR1, TSSC4, TST, GFUS, TTBK2, TTC14, TTC19, TTC21B, TTC22, TTF1, TTI1, TTLL12, TUBB, TUBD1, TUBGCP3, TUBGCP4, TUSC2, TXNL4B, TYK2, TYSND1, U2AF1, UAP1L1, UBAC1, UBAC2, UBAP2L, UBE2D1, UBE2Z, UBE3D, UBL4A, UBLCP1, UBP1, UBR2, UBTD2, UBXN2B, UCK2, UCN, UHRF1, ULK4, UNC119, UNC50, UNK, URB1-DT, URGCP, URI1, URM1, USP19, USP33, USP39, USP46, USP47, USP48, UTP25, UTP3, VAT1L, VCAN, VDAC1P8 (PMID 38568856)
- VHL, VIPAS39, VPS45, VPS9D1, VPS9D1-AS1, VRK2, VTI1B, WAC, WASF1, WASF2, WASH6P, WASHC5, WDHD1, WDR19, WDR31, WDR35, WDR43, WDR5, WDR6, WDR82, WDR83, WDR89, WDR91, WDSUB1, WDTC1, NTAQ1, WFDC21P, WHAMMP3, WIPF1, WNT5A, WRNIP1, WTAP, XDH, XPNPEP3, XPO5, XPOT, XPR1, XRCC2, YAP1, YIPF2, YTHDF2, YWHAH, PTGR3, ZBED2, ZBED4, ZBED5, ZBTB1, ZBTB11-AS1, ZBTB16, ZBTB25, ZBTB39, ZBTB47, ZBTB7A, ZBTB7B, ZC2HC1A, ZC3H12A, ZC3H14, ZC3H18, ZC3H6, ZC4H2, ZDHHC1, ZDHHC13, ZDHHC7, ZEB1-AS1, ZFP37, ZFPL1, ZFYVE19, ZGPAT, ZHX3, ZIC2, ZKSCAN1, ZKSCAN3, ZMAT3, ZMIZ2, ZBTB35, ZNF133, ZNF14, ZNF141, ZNF146, ZNF16, ZNF160, ZNF17, ZNF174, ZNF18, ZNF181, ZNF184, ZNF219, ZNF225, ZNF230, ZNF234, ZNF250, ZNF276, ZNF280D, ZNF284, ZNF30, ZNF302, ZNF319, ZNF32, ZNF333, ZNF33B, ZNF341, ZNF343, ZNF354A, ZNF354B, ZNF383, ZNF391, ZNF398, ZNF41, ZNF420, ZNF449, ZNF462, ZNF480, ZNF484, ZNF487, ZNF488, ZNF507, ZNF516, ZNF529, ZNF532, ZNF544, ZNF548, ZNF559, ZNF565, ZNF566, ZNF581, ZNF585B, ZNF586, ZNF589, ZNF595, ZNF597, ZNF598, ZNF599, ZNF600, ZNF605, ZNF607, ZNF614, ZNF615, ZNF620, ZNF627, ZNF628, ZNF638, ZNF644, ZNF646, ZNF654, ZNF658, ZNF664, ZNF672, ZNF680, ZNF688, ZNF689 (PMID 38568856)
- ZNF692, ZNF71, ZNF721, ZNF738, ZNF74, ZNF740, ZNF767P, ZNF777, ZNF780A, ZNF785, ZNF786, ZNF789, ZNF790, ZNF791, ZNF805, ZNF81, ZNF823, ZNF845, ZNF85, ZNF862, ZNF888, POLR1H, ZNRF3, ZRANB1, ZRANB3, ZSCAN16, ZSCAN21, ZSCAN22, ZSCAN26, ZSCAN30, ZSCAN32, ZUP1, ZXDB, ZYG11B (PMID 38568856)
- A1BG, ABHD1, ACKR3, ACP5, ADAMTS9, ADAP2, ADM2, AEN, AGTR1, AHRR, CRYBG2, AKAP19, ALDH1L2, AMDHD1, ANGEL2, ANGPTL6, ANKK1, ANKRA2, ANKRD18DP, ANKRD20A12P, ANKRD7, ANP32A-IT1, ANXA7, AOC3, APOA1, APOC1, APOC3, APOLD1, APTR, AQP1, AQP7P3, ARC, AREG, ARHGAP30, ARHGAP39, ARHGAP9, ARL14EPL, ARL4D, ARL5C, ARMC10, ART5, ASB2, ASNS, ASPA, ASTN2, ATE1OSP, ATF3, ATG16L1, ATP2A1-AS1, ATP2A3, ATP4A, ATP6V0E2-AS1, ATP6V1B1-AS1, AZI2, AZU1, B3GNT3, BAMBI, BBIP1, BDNF-AS, BEST1, BET1, BEX2, BEX4, BEX5, BIK, BLOC1S2, BLZF1, BRD8, BRK1, BRSK2, BSPRY, BTBD16, BTC, BTN2A1, C10orf105, C12orf60, C12orf75, ATP5MJ, C17orf58, C17orf67, IL40, C19orf81, C20orf202, C22orf39, C2orf76, MISO1, C5AR1, C6orf52, CA2, CA3, CAB39L, CABP7, CAMP, CAPN12, CAPZA2, CARS1, CATIP, CATSPERQ, CCDC102B, CCDC144A, CCDC148, CCDC150, DRC12, CCDC169, CCDC170, CCDC171, CCDC181, CCDC30, MIX23, CCDC74A, CCDC74B, CCDC81, CCK, CCL26, CCL5, CD247, CDO1, CEBPA, CEBPZOS, CERS1, CERS6-AS1, CETN4P, CFAP144, CFAP53, CFAP70, CFAP74, CGREF1, CHAC1, CHI3L2, CHMP4C, CHTOP, CILP2, CIMIP6, CKM, CLCNKB, CLDN7, CLEC4A, CLHC1, CLK1, CMTM2, CNEP1R1, CNIH3, CNN1, CNTD1, COL2A1, COLEC11, COMP, COX8C, CRABP2, CREM (PMID 38382870)
- CRIP1, CRLF1, CRNKL1, CRYAB, CRYM, CST3, CSTA, CTAG1A, CTAGE10P, CTSLP2, CXCL10, CXCL11, CYB561D2, CYP1B1-AS1, CYP2R1, CYP4F3, CYTH4, CYYR1, DACT3, DAOA, DDIT3, DDIT4L, DENND1B, DEPTOR, DGAT2, DHDH, DHRS4L1, DISC1, DLEC1, DLL3, DMGDH, DMKN, DNAH12, DNAH14, DNAH17, DNAH6, DNAI1, DNAJA4, DNAJB1, DNAJB9, DNAJC19, DNAJC27-AS1, DNM1P46, DRC1, DTNB, DUSP26, DYNLRB2, EAF2, EDA2R, EDN2, EEF1A2, CLXN, EFCAB13, EFHB, ELMOD1, ELMOD2, ELMOD3, ELOVL4, EMC9, ENPP3, ENTPD8, EPHA1-AS1, EPHX2, ERBB2, ERICH6-AS1, ERP27, ESAM, ESPNL, EXOC3L1, FAAH, FABP5, C1QTNF12, FAM162B, FAM171B, FAM180B, FAM182B, FAM204A, FAM224A, FAM227B, FAM27B, FAM27C, TENT5C, FAM47E, CYRIA, DIPK1B, SACK1A-AS1, SACK1F, LRATD1, FAM9B, FBXO11, FBXO16, FBXO44, FCF1, FEZ1, FGF20, FGF7, FGFR1OP2, FGR, FOCAD-AS1, FOXJ1, FOXP4-AS1, FOXQ1, FOXS1, FPGT, FUT1, FUT8-AS1, FXYD3, FZD9, GABBR1, GADD45G, GAGE7, GAL, GAL3ST1, GAL3ST4, GARS1, GART, GAS5, GAS6-AS1, GAST, GCK, GCM1, GDF15, GDPD1, GEMIN2, GEMIN8P4, GGT1, GGT3P, GGTLC1, GGTLC2, GLIPR1L2, GLIS2-AS1, GNG7, GOLGA2P6, GOLGA6C, GPR35, GPR87, GRAMD2A, TAMALIN, GRB14, GRIN2C, GTF2H2C_2, GUCY1B1, GYG2, H2BC26, HAPLN2, HAUS4, HBA2, HCG23, HCG26, HCG9 (PMID 38382870)
- HDAC9, HDDC2, HEATR5A, HERC5, HERC6, HES2, HHIPL1, HIF1A-AS1, HIGD1A, HIGD1C, H2BC18, HLA-DMB, HLA-DOA, HLA-DPA1, HLA-DPB1, HLA-F-AS1, HLA-J, HMGCLL1, HMOX1, HNF4G, HNMT, HNRNPCL1, HOXB9, HOXB-AS1, HPX, HRK, HS3ST6, HSBP1L1, HSCB, HSD17B6, HSH2D, HSPA12A, HSPA1A, HSPA1B, HSPA6, HSPH1, HVCN1, IARS1, ID2, IDI2-AS1, IDNK, IFI27, IFIT2, IFITM10, IFNB1, IFNL1, IFRD1, IFT74, IGDCC4, IGFALS, IGFL2, IL12A, IL18R1, IL18RAP, IL1A, IL20RB, IL24, IL2RG, ILDR2, IMPA1, INHBE, INMT, INSL3, IRF8, ITGAE, ITIH1, ITIH4, IVD, JPH3, KBTBD11, KBTBD8, KCNE2, KCNG1, KCNG3, KCNJ8, KCTD21, KDM4C, CFAP92, KIF6, KIT, KLHDC7B, KLHDC9, KLRD1, KPNA7, KRT14, KRT17, KRT222, KRT42P, KRT81, KRT83, LAMC3, LAPTM5, LCN15, LDHD, LEFTY1, LGALS7, LHX6, LINC00239, LINC00240, LINC00467, LINC00520, LINC00592, LINC00605, LINC00632, LINC00662, LINC00702, LINC00882, LINC00886, LINC00910, LINC00933, LINC01063, LINC01091, LINC01117, LINC01186, LINC01260, LINC01265, LINC01301, LINC01315, LINC01356, LINC01372, LINC01473, LINC01556, LINC01569, LINC-PINT, LMAN2, LRP4-AS1, LRP5L, LRRC36, LRRC66, LRRC69, LRRD1, LRRIQ3, LST1, LURAP1L-AS1, LY6D, LYL1, LYPLAL1-AS1, LYRM9, M1AP, CFAP91, MAGEA2B, MAL, MAP3K7CL, MAPKAPK5-AS1, MATN1-AS1, MEIG1, MEIOB, MERTK, MESP1, MFAP3L (PMID 38382870)
- MFSD2A, MIEF1, MIOX, MIR155HG, MIR92A1, MON2, MORN5, MRAS, MROH8, MRPL13, MRPL53, KGD4, MTCL3, MVB12B, MXD1, MYLK-AS2, MYO15A, MYOM2, NANOS3, NAPSA, NBEAP1, NDUFA6, NDUFAF2, NDUFAF5, NECAP1, NFU1, NGF, NGFR, NHLRC1, NIFK-AS1, NIM1K, NIPSNAP3B, NKAIN4, NKAPP1, NKX3-2, NMNAT1, NOD2, NOL4L, NPAS1, NPL, NPTX1, NR2F6, NRSN2-AS1, NTF4, NUDT11, NUPR1, OLAH, OR4M1, ORC4, OSM, OVGP1, OVOL1, P2RX7, P2RY2, P2RY6, PABPC1L, PAGE2, PAGE2B, PATL2, PCGF3, PCP2, PCP4L1, PDE2A, PDIA4, PDLIM3, PEBP4, PERM1, PGM5P4-AS1, PHKA1, PIGP, PINX1, PITHD1, PIWIL4, PLA2G4C, PLA2G7, PLAC1, PLCB1, PLCB2, PLIN2, PLK5, PLLP, PLSCR2, PLXDC1, PNCK, POLB, POLR2F, PON3, POPDC1-AS1, PPEF1, PPFIBP2, PPIAL4G, PPIH, PPIL6, PPP1R14A, PPP1R15A, SAXO4, SLC66A1LP, PRIM2, PRKAR2B, PRPH, PRR3, PRR36, PRR4, PRRX2, PRSS16, PRSS45P, PRSS57, PSAPL1, PSAT1, PSG8, PSMG2, PSTK, PTCHD4, PTGDS, PTHLH, PTMA, PTP4A3, PTPN11, PTPRG-AS1, PTPRN2, PTPRQ, PTPRVP, PVT1, PYCR1, QPRT, RAB32, RAB33A, RAB37, RABGGTB, RAD1, RARB, RASD1, RASGRP2, RASGRP3, RBAK-RBAKDN, RBFADN, RBFOX3, RBM11, RBM26-AS1, RBM41, RBMS3-AS3, RBP7, RBPMS-AS1, RDH12, RENBP, RFPL1S, RFPL3S, RGS14, RGS16, RGS2 (PMID 38382870)
- RGS5, RHBG, RHCE, RHOD, RHOU, RHOXF1, RIMKLB, RINL, RIPPLY2, RLN2, RN7SK, RNA28S5, RND1, RNF152, RNF157-AS1, RNF183, RNF223, RNU6ATAC, RP9P, RPS10P7, RPS24, RRAD, RRM2B, RRN3, RSAD2, RSPH1, S100A7, S100P, SAMD12, SBDS, SBSN, SCAMP1-AS1, SCIN, SCN8A, SDAD1, SDCBP2, SEC14L3, SEC16B, SEMA3B-AS1, SERF1A, SERPINI1, SET, SETD5, SETD6, SFTPC, SH3BGR, SH3GL3, SIX3-AS1, SKAP1, SLC13A3, SLC22A15, SLC33A1, SLC3A2, SLC45A4, SLC4A9, SLC5A12, SLC7A11, SLC7A7, SLC9B1, PRELID3A, SMIM11, SMIM5, SMKR1, SNAI1, SNAPC1, SNAR-A3, SNAR-B2, SNAR-D, SNAR-F, SNAR-G1, SNAR-G2, SNAR-H, SNHG1, SNHG11, SNHG12, SNHG15, SNHG5, SNHG6, SNHG7, SNHG8, SNORA16B, SNORA22, SNORA28, SNORA2A, SNORA2B, SNORA30, SNORA37, SNORA51, SNORA55, SNORA64, SNORA69, SNORA71B, SNORA71C, SNORA71D, SNORA75, SNORD10, SNORD105B, SNORD107, SNORD116-29, SNORD116-6, SNORD15A, SNORD15B, SNORD16, SNORD18C, SNORD1B, SNORD26, SNORD36A, SNORD37, SNORD44, SNORD46, SNORD58A, SNORD67, SNORD71, SNORD74, SNORD76, SNORD103C, SNORD9, SNORD92, SNX31, SNX32, SOHLH2, SOX17, SOX9-AS1, SPATA18, SPATA6, SPATA6L, SPATA9, SPDYA, SPINK2, SPINK4, SPX, SRD5A3-AS1, SRP19, SRSF6, SSTR2, SSUH2, STAG2, STC2, STRN3, STX1A, SULT1E1, SULT2B1, SUPT3H, SURF2, SUSD3, SYNDIG1L, SYNPO2, SYT1, TAF1D, TBC1D19 (PMID 38382870)
- TBC1D26, TBC1D3B, TCEAL7, TCP10L, TCP11, DYNLT2B, TEKT2, TEKT3, TEKT4, TESC, TEX14, TFCP2L1, THAP9-AS1, THNSL2, TIMM8B, TLR9, TMC6, TMEM116, TMEM125, TMEM169, TMEM182, TMEM184A, TMEM200C, TMEM229B, TMEM242, TMEM31, TMEM33, TMEM52, TMEM59L, TMEM63C, TMEM79, TMEM86A, TMEM95, TMEM98, TMIE, TNFRSF10C, TNFRSF10D, TNFRSF9, TNFSF4, TNNC1, TNNC2, TNNI2, TNNI3, TOR1A, TP53TG1, TPO, TPPP3, TPTE2P6, TRAF3, TRIB3, TRIM36, TRIML2, TRO, TSACC, TSGA10, TSPAN19, TSPYL2, TTC28-AS1, TTC39A, TTN-AS1, TTTY14, TUB, TUBE1, UBALD2, UBD, UBE2E1, UBQLNL, UFM1, ULBP1, UNC5B, UNC5CL, UPK1A, UPK1A-AS1, UQCRB, USF1, USHBP1, UTP23, VAMP4, VAV1, VEGFA, VEPH1, VLDLR-AS1, VMA21, VPREB3, VTRNA1-1, VTRNA1-2, VWA1, VWA8, WARS1, CFAP251, DNAI4, WDR86-AS1, WEE2-AS1, WNK4, WNT11, XAGE3, XCL1, YPEL4, YTHDF1, ZBED3-AS1, ZCWPW1, ZFAND2A, ZFP3, ZFYVE28, ZMYND12, ZNF169, ZNF239, ZNF251, ZNF254, ZNF28, ZNF311, ZNF32-AS2, ZNF385C, ZNF419, ZNF438, ZNF439, ZNF468, ZNF493, ZNF518A, ZNF519, ZNF528-AS1, ZNF541, ZNF593, ZNF667-AS1, ZNF669, ZNF695, ZNF701, ZNF713, ZNF728, ZNF732, ZNF793-AS1, ZNF813, ZNF829 (PMID 38382870)
- AAAS, AARS2, ABCB10, ABCE1, ABHD17A, ACSF3, ACTL6A, ACTR1B, ADAM19, ADAMTS15, ADCY3, ADORA2B, AEBP1, ALDH1B1, ALG5, AMD1, AMIGO2, ANAPC5, ANGEL1, ANKRD40, AP1S2, ARHGAP11A, ARPIN, ARSI, ATAD3B, ATF5, ATRIP, B4GALT2, B4GALT7, BBS5, BCL7A, BCS1L, BDKRB2, BIVM, BLM, BMI1, BRD3OS, BRI3BP, BRIX1, FSAF1, C1orf216, C1QTNF6, C21orf58, C2CD5, INTS15, CAD, CAPN3, CAPNS2, CBR3, CCDC8, CCDC85B, CCDC88A, CCN3, CCNA2, CCNE2, CCNG1, CDC25A, CDC45, CDC7, CDCA3, CDCA4, CDCA7, CDCA7L, CDK10, CDK5RAP1, XTBD1, CDT1, CEBPD, CENPI, CEP63, CEPT1, CHAF1A, CHAF1B, CHAMP1, CHKB, CHST14, CHSY1, CHTF18, CITED4, CKAP2L, CLBA1, CLSPN, IFT38, CLUH, CNOT10, CNP, CNPY4, CNTROB, COG2, COL11A1, COLGALT1, COQ5, COX10, COX11, CTBP1, CTDSP1, CYB561A3, CYP24A1, CYP27B1, CYP2J2, DALRD3, DARS2, DCAF4, DCLRE1A, DCLRE1B, DCT, DDIAS, DDX46, DDX55, DDX60, DEF6, DENND4B, DEPDC7, DIMT1, DLK2, DNAAF5, DNAJC13, DNMT1, DPH1, DPH5, DPM1, DSCC1, DTX3L, DUSP6, E2F1, EED, EEF2KMT, ELAC1, ELAC2, ENKD1, EPOP, ERAP1, ERCC6L, ERF, ERLIN1, ERVMER34-1, ESF1, ESPL1, EVA1A, EXO1, FADD, FAHD2B, FAM111A, FAM111B, ENTREP3, SACK1C, FANCE, FANCG, FASTKD2, FBN2 (PMID 38174414)
- FBXW9, FGFBP1, FHOD1, FIRRM, FJX1, FLRT2, FNTB, FOXRED1, FXN, GALNT5, GAR1, GEMIN4, GEMIN5, GEMIN7, GINS1, GINS2, GLT8D1, GMFB, GMPR2, GMPS, GNB4, GPATCH4, GPR161, GPHRA, GSDMD, GTPBP3, HAS2, HAS3, HDDC3, HEATR1, HEATR3, HELLS, HEMK1, HFE, HIRA, HIRIP3, HMGXB4, HNRNPA1L2, HPS6, HYAL2, HYLS1, ICE1, IFI44, IFI44L, IFIT1, IFIT3, IFITM1, IFNGR2, IFNK, IFT46, IKBIP, IMP3, INKA1, INPP5E, INTS5, ISOC1, ITGA2, ITGB6, IVNS1ABP, JADE2, JAG2, JMJD8, KANSL3, KAT14, KAT2A, KCNJ15, KCTD14, KCTD3, KIF11, KIF18B, KIF20B, KIFC1, KIRREL1, KLF16, KLHL17, KNL1, KRI1, L3MBTL3, LAMA1, LAMA3, LAMB1, LAMC2, LARGE2, LAS1L, LMNB1, LOXL2, LPAR1, LRIG3, LRRC45, LSM2, LSM6, LTBP3, LTV1, LYAR, MAK16, MANEA, MAP3K6, MARVELD1, MCAT, MCM10, MCM3, MCM4, MCM6, MCM7, MCMBP, MED20, MEN1, METTL1, MFNG, MIPEP, MIS18A, MIS18BP1, MLANA, MMP2, MND1, MOB3B, MOGS, MPHOSPH10, PALS2, MRM1, MRPL1, MRPL15, MSH6, MTERF3, MTFP1, MTG1, MTRES1, MUS81, MUTYH, MX2, NAB1, NADK2, NAGLU, NAGS, NAT10, NAT14, NCAPH, NDC1, NFKB1, NFYA, NIPAL4, NLE1, NOC3L, NOM1, NOP2, NR2C2AP, NRP2, NSD2, NSMCE4A, NUDCD1 (PMID 38174414)
- NUDT18, NUDT19, NUDT21, NUP160, NUP93, NXT1, OAS1, OAS2, OBSL1, ORC1, OSGEP, OXLD1, P3H1, PABPC4, PARP10, PARP9, PAXIP1, PBK, PCDH7, PDCD7, PDIA5, PDPN, PET117, PEX11B, PEX3, PHACTR1, PHACTR3, PHETA2, PI4K2B, PIGBOS1, PIGF, PIGQ, PIGS, PITX2, PKD2, PLAT, PLK4, PLXNA2, PM20D2, PMEL, PMP22, PMS1, PNPT1, POFUT1, POGK, POGLUT2, POLA1, POLA2, POLD3, POLE2, POLQ, POLR1B, POLR1C, POLR1F, POLR1G, POLR3E, POMT2, PPAN, PPP1R35, PPP1R37, PPP3CB, PPRC1, PRMT6, PRR5, PSIP1, PSRC1, PSTPIP2, PTGFRN, PUS1, PUS7, R3HCC1, RAB7B, RABL2B, RAC3, RAD18, RAD54L, RBBP8, RBL1, RBM45, RCL1, RFLNA, RGL2, RHBDF2, RIN1, RIOK2, RIOX1, RIOX2, RNASEH2C, RNF126, RNF168, RPA3, RPP38, RPUSD2, RRS1, RSAD1, RTN4IP1, RTN4R, RXYLT1, S100B, S1PR5, SCFD2, SCO2, SDC3, SETD1A, SFRP1, SGSH, SHFL, SKA3, SKP2, SLC12A9, SLC16A9, SLC19A1, SLC25A10, SLC25A15, SLC25A22, SLC25A28, SLC29A1, SLC43A3, SLC5A6, NHERF2, SLX1A, SMAD1, SMO, SNX5, SORL1, SOX10, SP100, SP110, SPC24, SPDL1, SSBP4, ST6GAL1, STEAP1, STIL, STOML1, SUV39H1, TACO1, TADA1, TAF5L, TAF6, TAF9B, TARS2, TAFAZZIN, TBCCD1, TCF19, TCF7L1, TCTN3, TDP1, TEAD4, TEDC1 (PMID 38174414)
- TEDC2, TEX261, TFAP4, TGFBRAP1, TGIF2, THAP12, THAP7, TIMM9, TK2, TLCD1, TMA16, TMCO6, TMEM107, TMEM109, TMEM171, TMEM177, TMEM200B, TMEM201, TMEM223, TMEM243, TMEM25, TMEM250, TMEM35B, TMPO, TOE1, TONSL, TOR3A, TP53, TRIM14, TRIM22, TRIM65, TRIM7, TRIP13, TRMT5, TSEN2, TSEN54, TSFM, TSPAN5, TTC27, TUBGCP5, TUSC1, TXNRD3, TYMP, TYMS, TYR, TYRP1, UBIAD1, UBTF, UHRF2, UNG, UQCC3, URB1, URB2, USP1, USP18, USP21, UTP15, UTP20, VANGL1, VARS1, VPS33B, VPS52, VPS72, WDR3, WDR46, WDR74, WDR75, WDR76, WDR90, WEE1, WRAP53, XAF1, XRCC3, XYLT1, ZBTB45, ZBTB9, ZDHHC8, ZFP36L2, ZMYM3, ZMYND19, ZNF22, ZNF367, ZNF512B, ZNF514, ZNF584, ZNF639, ZNF768, ZNHIT2, ZNHIT6 (PMID 38174414)
- ADAMTSL4, AHNAK2, AKT3, ANGPTL4, ANTXR2, ARR3, ASB14, ATP11C, BLMH, BNIP3, BOK, C14orf132, C17orf78, CASTOR3P, CCL20, CDCP1, CELF6, CHGB, CHST13, CLCN6, CPT1A, CRKL, CST6, CTSC, CXCL1, CXCL3, CYP4Z2P, DDB1, DDB2, DISP2, DNAJC12, DNAJC22, EFNB1, ELL2, EPGN, EPPIN, EVPLL, FAM110C, FAM3B, SACK1A, FARP1, FBXO2, GLRX, GUSBP2, HDAC11, HEXIM1, HOXA10, HOXA7, HOXC5, HOXD3, HSD17B2, HTR3A, IL1B, IL33R, ITGA1, ITGA5, KRT6B, KRT6C, KRTAP21-2, LCE3D, LCE3E, LGALS1, LOXL1, LRG1, LRRC34P2, LTBP2, LUCAT1, MATN3, MGAM, MMP1, MMP10, MRGPRX1, MTMR11, MTND4P23, MYL9, NAP1L2, NECTIN1, NHLH1, NKX2-5, NME5, P4HA2, PADI3, PAM, PAPSS2, PCAT6, PCDHA7, PCDHB6, PDE10A, PDLIM7, PEAR1, PFN2, PGF, PITPNC1, PKN3, PLAAT3, PLAGL1, PPBP, PROCR, PYY, RAB6B, RAD50, RAMP1, RHOBTB2, ROBO4, S1PR3, SALL2, SCG5, SDCBP2P1, SELENOP, SERPINA3, SGPP2, SHISAL2B, SLC7A14, SMIM3, SMTN, SP140, SPINK14, SPOCD1, SPRR2E, SYDE1, TBX6, TGFBR2, THBS4, TIMP1, TMCC3, TMEM217, TPM1, TPPP, TRBV26, TRIM46, TRIM9, TUBB3, TUBB6, UCHL1, UCN2, WTIP (PMID 26472689)
- AARS1, ABCC3, AGRN, AIFM2, AK3, ALDH18A1, ALDH1A3, ARHGEF10, ARL1, ARLN, BCAT2, BEND5, BHLHE40, BMF, BRD2, CAMKK2, CCNG2, COL4A1, DDX24, DLX1, DNAJB2, DNMBP, EFNA1, EIF2S2, EP400, EPRS1, EXOC7, FAM167A, MIMS2, FECH, FREM2, GABARAPL1, GARS1, GOLIM4, GORASP1, GPHN, ISCU, KAT6B, KDM3A, KRT19, MAN1A2, MAP3K8, NFE2L2, NIN, NUAK1, ORAI3, PANK1, PDE9A, PLEC, PODXL, PPFIBP1, PPIG, PRDM1, PRKAB1, PRKAB2, PRPS1, PSPC1, RAB26, RFFL, RNF121, RSL1D1, RXRA, SARM1, SARS1, SESN1, SH3TC1, SLC27A2, SLC2A11, SLC6A9, SMAP1, SON, SPRY1, SULF2, TAOK1, TINAG, TMEM45B, TMEM94, TMTC2, TP53I3, TPCN1, TPD52L1, TRAFD1, UBE2G2, VDR, VIPR1, WDR7, WWC2, XBP1, XPC, YTHDC2, ZFX (PMID 25596134)
- ACOT8, ADCY5, AFAP1L2, BID, CALHM5, CD151, CHAD, CYB5R5, DNHD1, DTX1, ELOA3BP, FGGY, GFOD2, GJB6, GLMP, GRHPR, HSD17B8, IFITM3, KCNJ2, KRT16, LCE3C, LONRF1, LRTOMT, LYSMD2, MED18, MRPL28, MTHFS, NUP98, OR1D2, OR2B11, PISD, R3HDM4, RBMS2, RBP4, RNASEL, S100A2, SIGLEC16, SOWAHB, SPNS2, SPON2, ST3GAL1, STMN4, SYNRG, TINAGL1, TMPRSS9, TRAF2, TRIM71, TTC4, ZNF232 (PMID 21457566)
